GEMM_RNA_motif regulon
Paenibacillus sp. JDR-2, RegPrecise 3

Biological process: Second messenger response
Effector: Cyclic diguanylate
Regulator family: RF01051
Regulog: GEMM_RNA_motif - Bacillales
Regulator type: RNA regulatory element
Size: 1 genes in 1 operons
Method: comparative genomics reconstruction; positions are relative to the first gene's start codon

Regulated operons:
Operon tlpA
  Element: AAACTGAAAAAGGCA... at -181 (score 74.4)
  tlpA (Pjdr2_3934): Methyl-accepting chemotaxis sensory transducer
